CD40
Type: protein
Organism: Homo sapiens
Identifier: P25942
Protein name: Tumor necrosis factor receptor superfamily member 5

Targets:
- CD40 up-regulates Inflammation (phenotype) (indirect). PMID 19904719
- CD40 up-regulates the activity of TRAF2 by binding. PMID 18635759
- CD40 up-regulates the activity of TRAF3 by binding. PMID 18635759
- CD40 increases the expression of BCL2L1 by transcriptional regulation (indirect). PMID 12324477
- CD40 increases the expression of BIK by transcriptional regulation (indirect). PMID 12324477